L-lysine biosynthesis via DAP pathway in Nitrosomonas eutropha (strain DSM 101675 / C91 / Nm57)

Class: Amino-acid biosynthesis

Sub-pathway: (S)-tetrahydrodipicolinate from L-aspartate
Step 3 of 4: 4-hydroxy-tetrahydrodipicolinate synthase, gene dapA (Neut_0733), UniProt Q0AI27, EC 4.3.3.7
  L-aspartate 4-semialdehyde + pyruvate = (2S,4S)-4-hydroxy-2,3,4,5-tetrahydrodipicolinate + H2O + H(+) [RHEA:34171]
  Location: Cytoplasm
  Evidence for the pathway: by sequence model
Step 4 of 4: 4-hydroxy-tetrahydrodipicolinate reductase, gene dapB (Neut_1940), UniProt Q0AER1, EC 1.17.1.8
  (S)-2,3,4,5-tetrahydrodipicolinate + NAD(+) + H2O = (2S,4S)-4-hydroxy-2,3,4,5-tetrahydrodipicolinate + NADH + H(+) [RHEA:35323]
  (S)-2,3,4,5-tetrahydrodipicolinate + NADP(+) + H2O = (2S,4S)-4-hydroxy-2,3,4,5-tetrahydrodipicolinate + NADPH + H(+) [RHEA:35331]
  Location: Cytoplasm
  Function: Catalyzes the conversion of 4-hydroxy-tetrahydrodipicolinate (HTPA) to tetrahydrodipicolinate.
  Evidence for the pathway: by sequence model

Sub-pathway: LL-2,6-diaminopimelate from (S)-tetrahydrodipicolinate (succinylase route)
Step 1 of 3: 2,3,4,5-tetrahydropyridine-2,6-dicarboxylate N-succinyltransferase, gene dapD (Neut_0229), UniProt Q0AJF8, EC 2.3.1.117
  (S)-2,3,4,5-tetrahydrodipicolinate + succinyl-CoA + H2O = (S)-2-succinylamino-6-oxoheptanedioate + CoA [RHEA:17325]
  Location: Cytoplasm
  Evidence for the pathway: by sequence model
Step 3 of 3: Succinyl-diaminopimelate desuccinylase, gene dapE (Neut_2234), UniProt Q0ADY0, EC 3.5.1.18
  N-succinyl-(2S,6S)-2,6-diaminopimelate + H2O = (2S,6S)-2,6-diaminopimelate + succinate [RHEA:22608]
  Cofactors: Zn(2+), Co(2+)
  Function: Catalyzes the hydrolysis of N-succinyl-L,L-diaminopimelic acid (SDAP), forming succinate and LL-2,6-diaminopimelate (DAP), an intermediate involved in the bacterial biosynthesis of lysine and meso-diaminopimelic acid, an essential component of bacterial cell walls.
  Evidence for the pathway: by sequence model

Sub-pathway: DL-2,6-diaminopimelate from LL-2,6-diaminopimelate
Step 1 of 1: Diaminopimelate epimerase, gene dapF (Neut_0505), UniProt Q0AIP0, EC 5.1.1.7
  (2S,6S)-2,6-diaminopimelate = meso-2,6-diaminopimelate [RHEA:15393]
  Location: Cytoplasm
  Evidence for the pathway: by sequence model
